iRC1080: Glyoxylate metabolism;CO2 fixation
Organism: Chlamydomonas reinhardtii
1 reaction and 1 gene.

- Acetate + ATP + CoA -> Acetyl-CoA + AMP + Diphosphate in the cytosol. Acetyl-CoA synthetase (EC 6.2.1.1), encoded by CRv4_Au5_s23_g9850_t1.